Organism: Homo sapiens
Source: CSPA celltype, cell type

Members (187):
1. ABCC1, ABCC5, ADAM10, ADAM15, ADCY9, ADGRE2, ADGRE5, ALCAM, ANO6, ANPEP, ATP1B3, ATP6AP1, BIRC6, BSG, BST2, BTN2A1, CD101, CD109, CD14, CD151, CD244, CD276, CD33, CD36, CD37, CD44, CD46, CD47, CD48, CD53, CD55, CD58, CD59, CD63, CD80, CD82, CD84, CD86, CLDND1, CLEC12A, CLEC5A, COL6A3, CPM, CR1, CSF2RA, CYBB, EMB, EMP1, EMP3, ENG
2. EPX, EXOC4, F11R, F3, FAM234A, FAS, FCAR, FCGR1A, FCGR2A, FLT3, GGT1, GPI, GPR155, HLA-F, HYOU1, ICAM1, ICAM2, ICAM3, ICOSLG, IFNAR1, IFNGR1, IGF1R, IGF2R, IL10RB, IL17RA, IL1RAP, INSR, ITGA4, ITGA5, ITGA6, ITGAL, ITGAM, ITGAX, ITGB1, ITGB2, ITGB7, JAG1, KCNE3, LAIR1, LAMP1, LAMP2, LILRA1, LILRA5, LILRB1, LMAN2, LMBRD1, LMBRD2, LNPEP, LRP1, LRRC25
3. LTBR, LY75, M6PR, MCEMP1, MFAP3, MFAP4, MILR1, MME, MPO, MPZL1, NCR3LG1, NECTIN1, NOTCH1, NPTN, NRP1, NTSR1, P2RY11, PACC1, PCDH1, PDE4B, PECAM1, PGAP6, PKHD1L1, PLAU, PLAUR, PLXNA1, PLXNB2, PLXNC1, PRNP, PTAFR, PTGER2, PTGFRN, PTPRC, PTPRJ, PVR, SCARB1, SELPLG, SEMA4B, SEMA4D, SEMA6B, SERINC1, SIGLEC5, SIGLEC7, SIGLEC9, SIRPA, SLC11A2, SLC12A2, SLC12A6, SLC19A1, SLC19A2
4. SLC1A4, SLC1A5, SLC22A4, SLC26A2, SLC26A6, SLC29A1, SLC29A2, SLC2A1, SLC2A5, SLC38A1, SLC39A14, SLC39A6, SLC3A2, SLC43A1, SLC43A3, SLC44A2, SLC4A7, SLC5A3, SLC6A6, SLC6A8, SLC6A9, SLC7A1, SLC9A1, SORT1, SQOR, SSR2, SYPL1, TFRC, TLR2, TLR4, TM9SF3, TMED9, TMEM87A, TRBC1, TSPAN3, TTYH3, VSIR

Category: HL60